MNXR103928: RE3494

Reaction: Leukotriene C5 (MNXM1103674) + H2O (WATER) = H(+) (MNXM1) + Leukotriene D5 (MNXM59985) + L-glutamate (MNXM741173)
Mass and charge balanced.

The same reaction in each source database:
- BiGG RE3494C (RE3494): L-Glutamate + Leukotriene D5 = H2O H2O + Leukotriene C5
- VMH RE3494C: Water + leukotriene C5 => L-glutamate + leukotriene D5
